Organism: Shewanella loihica PV-4
Source: RegPrecise 3
Regulator type: RNA regulatory element
Size: 1 genes in 1 operons
Method: comparative genomics reconstruction; positions are relative to the first gene's start codon

Regulated operons:
Operon COG2119
  Element: CCACTGCTTCAGGGG... at -192 (score 53.2)
  COG2119 (Shew_3189): Predicted memrane protein, COG2119

Regulon: yybP-ykoY regulon
Regulator family: RF00080
Regulog: yybP-ykoY - Shewanellaceae
